Organism: Homo sapiens
Source: DisGeNet, disease

Members (5):
ACVR2B, CRIPTO, GDF1, LEFTY2, MMP21

Category: Asplenia Syndrome